A KEGG ortholog group

## Reactions catalysed
  2-Acetamido-4-(D-alanylamino)-2,4,6-trideoxy-D-mannopyranose + Phosphoenolpyruvate + H2O <=> 5-N-Acetyl-7-N-(D-alanyl)-legionaminic acid + Orthophosphate (R12567)

## Pathways
  O-Antigen nucleotide sugar biosynthesis (map00541)
  Metabolic pathways (map01100)
  Biosynthesis of nucleotide sugars (map01250)

## Modules
  CMP-Leg5Ac7Ala biosynthesis, UDP-GlcNAc => CMP-Leg5Ac7Ala (M01012)

Name of this ortholog: 2-acetamido-4-(D-alanylamino)-2,4,6-trideoxy-D-mannopyranose transferase
KEGG ortholog K24306
Symbol: lea4

## Cross-references
  COG: COG2089

## References
  Li X et al. Structural and genetic characterization of the O-antigen of Escherichia coli O161 containing a derivative of a higher acidic diamino sugar, legionaminic acid. Carbohydr Res 345:1581-7 (2010) doi:10.1016/j.carres.2010.04.008
  McDonald ND et al. Structural and functional characterization of a modified legionaminic acid involved in glycosylation of a bacterial lipopolysaccharide. J Biol Chem 293:19113-19126 (2018) doi:10.1074/jbc.RA118.004966
